Pathway figure: The Future of Butyric Acid in Industry
Paper: The Future of Butyric Acid in Industry. Mohammed Dwidar, et al. ScientificWorldJournal. 2012;2012:471417. PMC3349206, F1

Caption: Metabolic pathway of butyrate production in Clostridia [, , ], 1: EMP pathway, 2: pyruvate-ferredoxin oxidoreductase, 3: acetyl CoA-acetyl transferase (thiolase), 4: β-hydroxy butyryl CoA dehydrogenase, 5: crotonase, 6: butyryl CoA dehydrogenase, 7: phosphotransbutyrylase, 8: butyrate kinase, 9: butyraldehyde deydrogenase, 10: butanol dehydrogenase, 11: phosphotransacetylase, 12: acetate kinase, 13: acetaldehyde dehydrogenase, 14: ethanol dehydrogenase, 15: CoA transferase, 16: acetoacetate decarboxylase, 17: ferredoxin-NAD(P)+ reductase, 18: hydrogenase, 19: butyryl CoA-acetate transferase (proposed enzyme), 20: lactate dehydrogenase.
